Organism: Homo sapiens
Source: miRTarBase
Content: experimentally tested microRNA to target interactions; genes are those of the organism named

Repressed targets with strong evidence (1):
- GREM1 (gremlin 1, DAN family BMP antagonist): Luciferase reporter assay, Western blotting, qRT-PCR; PMID 33335583

Weak evidence from HITS-CLIP, PMID 19536157 (7):
HNRNPA3, THOC5, HP1BP3, PCLAF, PHF12, NUP93, EBF4

Weak evidence from HITS-CLIP, PMID 23313552 (55):
ATP13A4, C3, FAM234B, ZNF101, STK4, TVP23C, HMX3, EMC1, ITPRIPL2, MYPN, CFAP97D1, LRRC3C, HERPUD2, FAM241A, DOCK7, SCARF1, GINM1, UBXN2A, NLRP9, C5AR2, PPIL4, TMEM184C, TIPIN, GPR137C, ZNF383,
H2AC11, ZNF749, RBM12B, IRAK1BP1, ALDH1B1, SIX4, RPS19, PPIL6, CLPX, ADIPOR2, TPGS1, C3orf70, SOD2, NUP35, IRGQ, EMC8, CHST6, ZYG11A, AFF3, PDK3, RBM23, CCDC80, ATL2, NR3C1, WDR35,
GLG1, FAHD1, MCF2L2, DNA2, TNFRSF13C

Weak evidence from HITS-CLIP, PMID 23706177 (14):
- A1BG (alpha-1-B glycoprotein)
- CA5B (carbonic anhydrase 5B)
- DNAJC28 (DnaJ heat shock protein family (Hsp40) member C28)
- LIX1L (limb and CNS expressed 1 like)
- MDM2 (MDM2 proto-oncogene)
- MIGA1 (mitoguardin 1)
- NF2 (NF2, moesin-ezrin-radixin like (MERLIN) tumor suppressor)
- PSMD9 (proteasome 26S subunit, non-ATPase 9)
- RPL12 (ribosomal protein L12)
- SUSD5 (sushi domain containing 5)
- TIMM10B (translocase of inner mitochondrial membrane 10B)
- TMCO1 (transmembrane and coiled-coil domains 1)
- XIAP (X-linked inhibitor of apoptosis)
- ZNF292 (zinc finger protein 292)

Weak evidence from HITS-CLIP, PMID 23824327 (155):
ABCF3, ABHD17B, ACACB, ACAD8, ACAP2, AHSA2P, ALG14, ALG9, AMER1, AMER3, ANKFY1, ANKRD36, ANKRD42, ATAT1, ATG2A, AVPR1A, BBS5, CASS4, CASTOR2, CCDC141, CCNG1, CCT4, CD209, CDC14B, CHAF1B,
CHEK1, CLMP, CRKL, CRY2, CSE1L, CYP1A2, DAAM1, DBF4, DEFB105A, DEFB105B, DNAL1, DTX3L, EHD4, EIF4EBP2, ELOVL6, ENTPD1, EPB41, FBXL20, FRMD8, FUS, FUT1, GK5, GNAZ, GOSR1, GPR75,
H2AC12, H2BC15, HACE1, HAUS3, HSD17B12, JAK3, KIAA1210, KLLN, LIN9, LPL, LRTOMT, MAP3K9, MBD3, MBOAT1, MCMDC2, MELK, METTL8, MFSD2A, MYLK3, NDUFA10, NDUFB5, NDUFC2, NEK9, NIBAN1, NOL9,
NRXN3, NUP42, OLFML2A, OR51E2, ORAI2, OTUD7B, PABPC1L2A, PABPC1L2B, PDCL3, PGM3, PLPP4, POFUT2, POFUT4, POLA2, POLQ, POU2F3, PRICKLE1, PTCHD3, PXMP4, RBM22, REEP3, RNASEH2B, RNF115, RPL27A, RSRC1,
S1PR2, SC5D, SEC63, SERF1A, SERF1B, SF3A1, SH2B3, SIGLEC9, SLC11A2, SLC16A4, SLC24A4, SLC25A16, SLC35E2A, SLFN12L, SMARCC1, SMYD1, SNRNP48, SNRPD1, SRPX2, SUGT1, TACO1, TACR2, TAF13, TBC1D24, TIMELESS,
TIMM29, TMED4, TMED8, TMEM145, TRAPPC2, TRIM16L, TTC39A, UBN1, UGGT1, USP1, UTP4, VEGFC, XKR4, YIPF4, ZBTB8A, ZBTB8B, ZC3H12B, ZDHHC24, ZFP69B, ZNF234, ZNF286A, ZNF286B, ZNF43, ZNF445, ZNF460,
ZNF556, ZNF566, ZNF610, ZNF652, ZNF695

Weak evidence from HITS-CLIP, PMID 24906430 (7):
- ANGPT4 (angiopoietin 4)
- GMPR (guanosine monophosphate reductase)
- LANCL3 (LanC like family member 3)
- NOTCH2NLA (notch 2 N-terminal like A)
- SPRYD4 (SPRY domain containing 4)
- TANGO2 (transport and golgi organization 2 homolog)
- ZNF543 (zinc finger protein 543)

Weak evidence from HITS-CLIP, PMID 27418678 (15):
- PLXNA3 (plexin A3)
- HSBP1 (heat shock factor binding protein 1)
- IKZF3 (IKAROS family zinc finger 3)
- SSBP2 (single stranded DNA binding protein 2)
- COX6B1 (cytochrome c oxidase subunit 6B1)
- ZNF730 (zinc finger protein 730)
- ADGRF2P (adhesion G protein-coupled receptor F2, pseudogene)
- TRMT2B (tRNA methyltransferase 2B)
- KLHL11 (kelch like family member 11)
- FHL2 (four and a half LIM domains 2)
- TIGD5 (tigger transposable element derived 5)
- OR7D2 (olfactory receptor family 7 subfamily D member 2)
- LETM1 (leucine zipper and EF-hand containing transmembrane protein 1)
- UBC (ubiquitin C)
- ABCB7 (ATP binding cassette subfamily B member 7)

Weak evidence from HITS-CLIP, PMID 28735896 (1):
- ZSWIM5 (zinc finger SWIM-type containing 5)

Weak evidence from PAR-CLIP, PMID 20371350 (3):
STX7, ZBTB46, ZHX3

Weak evidence from PAR-CLIP, PMID 21572407 (28):
SSH3, ATP8B3, SMU1, TFDP2, KIAA1958, SMARCA5, RAB3D, PTGR3, MAGI3, UTP6, SERPING1, PAICS, PRRG4, PLEKHA3, ZNF766, SLC35E1, VWA7, DUSP28, TOR1AIP2, TAF11, PIGR, SLC71A3P, GON7, FUT9, APOC3,
UGDH, FGFRL1, TIMM8A

Weak evidence from PAR-CLIP, PMID 22012620 (1):
GPATCH2L

Weak evidence from PAR-CLIP, PMID 22291592 (2):
KIF18B, TXNDC16

Weak evidence from PAR-CLIP, PMID 23446348 (9):
CD164 TCF7L2 KCNMB1 SOCS5 FOSL2 ZNF417 PRIM1 MLH1 ALDH9A1

Weak evidence from PAR-CLIP, PMID 23592263 (13):
EDEM1, RGS9BP, RILPL1, AK2, TMEM239, SLC9A7, AVL9, TMEM120B, VAV3, BMP3, KATNAL1, LYRM4, HMGB2

Weak evidence from PAR-CLIP, PMID 24398324 (1):
- TP53INP1 (tumor protein p53 inducible nuclear protein 1)

Weak evidence from PAR-CLIP, PMID 26701625 (12):
- ENPP1 (ectonucleotide pyrophosphatase/phosphodiesterase 1)
- PSMG4 (proteasome assembly chaperone 4)
- CEP20 (centrosomal protein 20)
- SYT7 (synaptotagmin 7)
- SEPHS1 (selenophosphate synthetase 1)
- ZNF835 (zinc finger protein 835)
- PCNP (PEST proteolytic signal containing nuclear protein)
- SRSF2 (serine and arginine rich splicing factor 2)
- C11orf98 (chromosome 11 open reading frame 98)
- MTX3 (metaxin 3)
- MIDN (midnolin)
- HCAR1 (hydroxycarboxylic acid receptor 1)

Weak evidence from PAR-CLIP, PMID 27292025 (95):
TSPEAR-AS2 WT1 FOXL2NB RHPN2 CNBP MED29 STK32A DDX52 MARCHF6 LPIN3 ADA2 MYDGF LIPH CAD CHP1 ME2 KIF3A HTR5A-AS1 DSEL GLB1L3 AQP6 TMEM170A ZNF555 SYNJ2BP UQCR11
VPS53 LAMC3 FBXO47 SMTNL2 PRXL2C PRND TRPV1 CCDC8 QPCTL ARL10 IFNLR1 QPCT CEP104 TMEM65 MPZL3 GAN BTLA EVC SHOC2 GNL3L PAK2 ZNF641 SRSF7 RHNO1 SURF2
PRPS1 SLC30A4 KIF5B TUFT1 TNPO1 ORC6 TRNP1 CDCP1 RBM43 STEAP2 EIF5A2 CCL16 KNSTRN SACK1F TERF2 PLEKHG2 IMP4 IFT54 ARFGEF1 COL9A2 MOCS3 KCNN3 IMPACT PPM1K ARL5A
ZNF844 LYZ GJC1 CYP4F3 WDR12 MRM3 KLF10 NUP155 ELAPOR1 IL17RB SLC28A1 NME1-NME2 EEF2K ZNF699 C6orf141 PON1 RASSF9 NR2F6 MTHFD1 OCIAD2

microRNA: hsa-miR-4793-3p
